# mmu-miR-466m-5p

Organism: Mus musculus
Source: miRTarBase
Content: experimentally tested microRNA to target interactions; genes are those of the organism named

Weak evidence from HITS-CLIP, PMID 19536157 (6):
Ca10, Clec7a, Magee2, Ptpre, Trp53i11, Zfp488

Weak evidence from HITS-CLIP, PMID 21258322 (18):
- Acot2 (acyl-CoA thioesterase 2)
- Arhgef9 (CDC42 guanine nucleotide exchange factor 9)
- B4galt6 (UDP-Gal:betaGlcNAc beta 1,4-galactosyltransferase, polypeptide 6)
- Btrc (beta-transducin repeat containing protein)
- Dmd (dystrophin, muscular dystrophy)
- Foxk1 (forkhead box K1)
- Gpr68 (G protein-coupled receptor 68)
- Lcp2 (lymphocyte cytosolic protein 2)
- Mbnl3 (muscleblind like splicing factor 3)
- Ncam1 (neural cell adhesion molecule 1)
- Neurod2 (neurogenic differentiation 2)
- Rasal2 (RAS protein activator like 2)
- St18 (suppression of tumorigenicity 18)
- Tns4 (tensin 4)
- Trim65 (tripartite motif-containing 65)
- Trim71 (tripartite motif-containing 71)
- Ubtf (upstream binding transcription factor, RNA polymerase I)
- Ubxn8 (UBX domain protein 8)

Weak evidence from HITS-CLIP, PMID 23142080 (5):
Bnc2, Fndc7, Rxrb, Slc6a8, Vcf1

Weak evidence from HITS-CLIP, PMID 23597149 (36):
- Slc6a17 (solute carrier family 6 (neurotransmitter transporter), member 17)
- Tnfrsf13c (tumor necrosis factor receptor superfamily, member 13c)
- Slc60a2c (solute carrier family 60 member 2C)
- Zfp449 (zinc finger protein 449)
- Itga9 (integrin alpha 9)
- Ap1ar (adaptor-related protein complex 1 associated regulatory protein)
- Csf2ra (colony stimulating factor 2 receptor, alpha, low-affinity (granulocyte-macrophage))
- Havcr2 (hepatitis A virus cellular receptor 2)
- Zfp92 (zinc finger protein 92)
- Slc1a2 (solute carrier family 1 (glial high affinity glutamate transporter), member 2)
- Smo (smoothened, frizzled class receptor)
- Cacna2d2 (calcium channel, voltage-dependent, alpha 2/delta subunit 2)
- Fndc3a (fibronectin type III domain containing 3A)
- Gfra2 (glial cell line derived neurotrophic factor family receptor alpha 2)
- Bend4 (BEN domain containing 4)
- Npr3 (natriuretic peptide receptor 3)
- Snx12 (sorting nexin 12)
- Stxbp5l (syntaxin binding protein 5-like)
- Map3k7 (mitogen-activated protein kinase kinase kinase 7)
- Gm4841 (predicted gene 4841)
- Slc25a12 (solute carrier family 25 (mitochondrial carrier, Aralar), member 12)
- Wrn (Werner syndrome RecQ like helicase)
- Elovl6 (ELOVL fatty acid elongase 6)
- Nsun3 (NOL1/NOP2/Sun domain family member 3)
- Kcnj16 (potassium inwardly-rectifying channel, subfamily J, member 16)
- Nab1 (Ngfi-A binding protein 1)
- Rab11fip1 (RAB11 family interacting protein 1 (class I))
- Oxtr (oxytocin receptor)
- Mdm2 (MDM2 proto-oncogene)
- Ceacam1 (CEA cell adhesion molecule 1)
- Tacr2 (tachykinin receptor 2)
- Epas1 (endothelial PAS domain protein 1)
- Pgm5 (phosphoglucomutase 5)
- Zfp248 (zinc finger protein 248)
- Sim1 (single-minded family bHLH transcription factor 1)
- Igf2 (insulin-like growth factor 2)

Weak evidence from HITS-CLIP, PMID 25083871 (20):
- Bltp3b (bridge-like lipid transfer protein family member 3B)
- Rnf11 (ring finger protein 11)
- Cd200r1 (CD200 receptor 1)
- Rhobtb1 (Rho-related BTB domain containing 1)
- Etv3 (ets variant 3)
- Chrna1 (cholinergic receptor nicotinic alpha 1 subunit)
- Agtrap (angiotensin II, type I receptor-associated protein)
- Nat8f2 (N-acetyltransferase 8 (GCN5-related) family member 2)
- Cd28 (CD28 antigen)
- Dzip3 (DAZ interacting protein 3, zinc finger)
- Zfp157 (zinc finger protein 157)
- Pten (phosphatase and tensin homolog)
- Tet2 (tet methylcytosine dioxygenase 2)
- Ltf (lactotransferrin)
- Chrnd (cholinergic receptor, nicotinic, delta polypeptide)
- Fermt1 (fermitin family member 1)
- Akap7 (A kinase anchor protein 7)
- Oxsm (3-oxoacyl-ACP synthase, mitochondrial)
- Zfp26 (zinc finger protein 26)
- Nat8f4 (N-acetyltransferase 8 (GCN5-related) family member 4)
